Smarcd3 (SWI/SNF related BAF chromatin remodeling complex subunit D3)
Mus musculus, PhosphoSitePlus regulatory sites

Protein type: Nuclear receptor co-regulator; Transcription, coactivator/corepressor
UniProt: Q6P9Z1

Modified sites with a known effect (1):
- T229 phosphorylation: HLVEWHRtPTTQETD | function: molecular association, regulation | process: chromatin organization, altered; cell differentiation, induced; transcription, induced | protein binding: SMARCA4 (induced) | PMID 22068056
